Type: chemical
Organism: Homo sapiens

Targets:
1. [this chemical] up-regulates the activity of FFAR2 by chemical activation. PMID 31160049
2. [this chemical] up-regulates the activity of FFAR3 by chemical activation. PMID 31160049

Regulator: propionic acid
Identifier: CHEBI:30768